MNXR158308: HMR 0311

Reaction: henicosanoic acid [side 1] + H(+) [side 2] + ADP [side 2] + phosphate [side 2] = henicosanoic acid [side 2] + ATP [side 2] + H2O [side 2]
Mass and charge balanced. Transport between compartments.
Compounds:
- henicosanoic acid (MNXM1106854; chebi:39248), C21H42O2, charge 0, SMILES CCCCCCCCCCCCCCCCCCCCC(=O)O
- H(+) (MNXM1; mnx:PROTON), H, charge 1, SMILES [H+]
- ADP (MNXM40333; chebi:456216), C10H12N5O10P2, charge -3, SMILES NC1=NC=NC2=C1N=CN2[C@@H]1O[C@H](COP(=O)([O-])OP(=O)([O-])[O-])[C@@H](O)[C@H]1O
- phosphate (MNXM9; chebi:43474), HO4P, charge -2, SMILES [H]OP(=O)([O-])[O-]
- ATP (MNXM3; chebi:30616), C10H12N5O13P3, charge -4, SMILES NC1=NC=NC2=C1N=CN2[C@@H]1O[C@H](COP(=O)([O-])OP(=O)([O-])OP(=O)([O-])[O-])[C@@H](O)[C@H]1O
- H2O (WATER; mnx:WATER), H2O, charge 0, SMILES [H]O[H]

The same reaction in each source database:
- BiGG HMR_0311 (HMR 0311): ADP C10H12N5O10P2 [cytosol] + H+ [cytosol] + Phosphate [cytosol] + Heneicosanoic Acid [extracellular] = ATP C10H12N5O13P3 [cytosol] + H2O H2O [cytosol] + Heneicosanoic Acid [cytosol]
- VMH HMR_0311: Water [cytosol] + ATP [cytosol] + Heneicosanoic acid [cytosol] => h [cytosol] + ADP [cytosol] + hydrogenphosphate [cytosol] + Heneicosanoic acid [extracellular]
